Ortholog: adenosylcobyric acid synthase
KEGG ortholog K02232
Symbol: cobQ, cbiP
EC: 6.3.5.10

[Reactions catalysed]
- Adenosyl cobyrinate a,c diamide + 4 L-Glutamine + 4 ATP + 4 H2O <=> Adenosyl cobyrinate hexaamide + 4 L-Glutamate + 4 Orthophosphate + 4 ADP (R05225)

[Pathways]
- Porphyrin metabolism (map00860)
- Metabolic pathways (map01100)
- Biosynthesis of cofactors (map01240)

[Modules]
- Cobalamin biosynthesis, cobyrinate a,c-diamide => cobalamin (M00122)

[Functional classification]
- Enzymes > 6. Ligases > 6.3  Forming carbon-nitrogen bonds > 6.3.5  Carbon-nitrogen ligases with glutamine as amido-N-donor > 6.3.5.10  adenosylcobyric acid synthase (glutamine-hydrolysing)

[Genes in model organisms]
- Mycobacterium tuberculosis H37Rv: cobQ1
- Pseudomonas aeruginosa PAO1: cobQ
- Synechocystis sp. PCC 6803: cbiP

[Cross-references]
- COG: COG1492
- GO: 0051921

[References]
- Blanche F et al. Biosynthesis of vitamin B12: stepwise amidation of carboxyl groups b, d, e, and g of cobyrinic acid a,c-diamide is catalyzed by one enzyme in Pseudomonas denitrificans. J Bacteriol 173:6046-51 (1991) PMID:1917839
